compound 2f [Jiang et al., 2018]
Type: synthetic organic

Targets:
acetylcholinesterase (Yt blood group) [ACHE] (inhibitor, inhibition; pIC50 8.2; human; PMID 29541355)
glycogen synthase kinase 3 beta [GSK3B] (inhibitor, inhibition; pIC50 7.2; human; PMID 29541355)